From nutrients to HIF and from HIF to metabolism
A Dialogue between the Hypoxia-Inducible Factor and the Tumor Microenvironment. Frédéric Dayan, et al. Cancer Microenviron. 2008 Dec;1(1):53-68. PMC2654353, Fig. 5

From nutrients to HIF and from HIF to metabolism. a Two different pathways involved in the response to nutrients impact on HIF. First a decrease in the amount of glucose can inhibit the activity of FIH and PHD through decreased production of the co-substrate 2-oxoglutarate by the Krebs cycle. However, it is not sure that it is limiting in vivo. The question as to whether FIH and PHD might be nutritional sensors is still open to discussion. The second pathway responds to nutrient depletion reflecting a decrease in the ATP/AMP ratio. This nutritional stress activates the LKB1/AMPK/TSC1/TSC2 pathway resulting in an inhibition of mammalian target of rapamycin (mTOR). The action of mTOR on HIF is still a subject of debate. Essentially two options have been proposed: inhibition of HIF translation and/or inhibition of proteasomal degradation. Both converge in the activation of HIF under nutrient depletion conditions. b HIF can in turn impact on metabolism and cellular energy due to induction of a variety of target genes (here in green). It promotes glucose import via glucose transporters (GLUT1, 3) and it increases the rate of glucose consumption by inducing expression of glycolytic enzymes. HIF also promotes a shift to anaerobic metabolism by: favoring conversion of pyruvate to lactate through enhanced expression of the enzyme LDH-A and by increased expression of PDK-1 that counteracts the entrance of pyruvate into the Krebs cycle. Finally, through REDD-1, HIF stimulates the TSC1/2 complex, creating a negative feedback loop on mTOR. In summary, HIF allows cancer cells to shift to highly glycolytic anaerobic metabolism and to save energy by downregulating translation in a mTOR-dependent fashion

Text mining of the figure suggests these Homo sapiens genes: MTOR, HK2, TSC2, TSC1, PDK1, PGK1, LDHA
